Schematic diagram illustrating the biosynthesis pathway of heme and cellular function and transcriptional regulation of two ferrochelatase paralogues in S
Differential Regulation of the Two Ferrochelatase Paralogues in Shewanella loihica PV-4 in Response to Environmental Stresses. Dongru Qiu, et al. Appl Environ Microbiol. 2016 Sep 1;82(17):5077-5088. PMC4988212, FIG 7

Schematic diagram illustrating the biosynthesis pathway of heme and cellular function and transcriptional regulation of two ferrochelatase paralogues in S. loihica PV-4 strain. LPS, lipopolysaccharide; Sec, secretion; Ccm, cytochrome c maturation.

Text mining of the figure suggests these Homo sapiens genes: IRF6, TNFSF14, VDAC1
